Dimethyl Fumarate
Homo sapiens, Comparative Toxicogenomics Database, MeSH D000069462

Dimethyl Fumarate results in decreased expression of mRNA:
- CCL2, ICAM1, TNF (PMID 26683377)

Dimethyl Fumarate results in increased expression of mRNA:
- FTH1, FTL (PMID 28289076)
- HMOX1 (PMID 26683377)

Dimethyl Fumarate results in increased expression of protein:
- FTH1, FTL (PMID 28289076)
- HMOX1 (PMID 20961405)

Dimethyl Fumarate affects the localization of protein:
- BACH1, NFE2L2 (PMID 27277809)

Dimethyl Fumarate results in increased metabolism of protein:
- GPX4 (PMID 29917289)

Dimethyl Fumarate results in decreased expression of protein:
- IL6R (PMID 28134847)

Dimethyl Fumarate results in increased activity of protein:
- NQO1 (PMID 15655414)

Interactions in context:
- Dimethyl Fumarate inhibits the reaction [1,3-dichloro-2-propanol results in increased expression of ACSL4 protein] (PMID 35870111)
- Dimethyl Fumarate inhibits the reaction [piperlongumine results in increased cleavage of CASP1 protein] (PMID 38242274)
- Acetylcysteine inhibits the reaction [Dimethyl Fumarate inhibits the reaction [TNF protein results in increased expression of CCL2 mRNA]] (PMID 26683377)
- Dimethyl Fumarate inhibits the reaction [IKBKB protein results in increased expression of CCL2 mRNA] (PMID 26683377)
- Dimethyl Fumarate inhibits the reaction [TNF protein promotes the reaction [RELA protein binds to CCL2 promoter]] (PMID 26683377)
- Dimethyl Fumarate inhibits the reaction [TNF protein results in increased expression of CCL2 mRNA] (PMID 26683377)
- Dimethyl Fumarate inhibits the reaction [IFNG protein results in increased expression of CD74 mRNA] (PMID 30021835)
- Dimethyl Fumarate inhibits the reaction [IFNG protein results in increased expression of CIITA mRNA] (PMID 30021835)
- Dimethyl Fumarate inhibits the reaction [IFNG protein results in increased expression of CXCL10 mRNA] (PMID 30021835)
- Dimethyl Fumarate inhibits the reaction [IFNG protein results in increased expression of CXCL9 mRNA] (PMID 30021835)
- Dimethyl Fumarate inhibits the reaction [1,3-dichloro-2-propanol results in decreased expression of FTH1 protein] (PMID 35870111)
- NFE2L2 protein affects the reaction [Dimethyl Fumarate results in increased expression of FTH1 mRNA] (PMID 28289076)
- NFE2L2 protein affects the reaction [Dimethyl Fumarate results in increased expression of FTL mRNA] (PMID 28289076)
- NFE2L2 protein affects the reaction [Dimethyl Fumarate results in increased expression of FTL protein] (PMID 28289076)
- Dimethyl Fumarate inhibits the reaction [1,3-dichloro-2-propanol results in decreased expression of GPX4 protein] (PMID 35870111)
- Dimethyl Fumarate inhibits the reaction [piperlongumine results in increased expression of GSDMD protein] (PMID 38242274)
- Dimethyl Fumarate inhibits the reaction [IFNG protein results in increased expression of HLA-DRA mRNA] (PMID 30021835)
- Dimethyl Fumarate inhibits the reaction [1,3-dichloro-2-propanol results in decreased expression of HMOX1 protein] (PMID 35870111)
- [Dimethyl Fumarate results in decreased abundance of Glutathione] which results in increased expression of HMOX1 protein (PMID 20961405)
- [Dimethyl Fumarate results in increased expression of HMOX1 protein] which results in decreased susceptibility to PDGFB protein (PMID 20961405)
- Glutathione inhibits the reaction [Dimethyl Fumarate results in increased expression of HMOX1 protein] (PMID 20961405)
- NFE2L2 protein affects the reaction [Dimethyl Fumarate results in increased expression of HMOX1 protein] (PMID 28790194)
- SB 203580 inhibits the reaction [Dimethyl Fumarate results in increased expression of HMOX1 protein] (PMID 20961405)
- Acetylcysteine inhibits the reaction [Dimethyl Fumarate inhibits the reaction [TNF protein results in increased expression of ICAM1 mRNA]] (PMID 26683377)
- Dimethyl Fumarate inhibits the reaction [TNF protein promotes the reaction [RELA protein binds to ICAM1 promoter]] (PMID 26683377)
- Dimethyl Fumarate inhibits the reaction [TNF protein results in increased expression of ICAM1 mRNA] (PMID 26683377)
- Dimethyl Fumarate inhibits the reaction [IFNG protein results in increased expression of IRF1 mRNA] (PMID 30021835)
- Dimethyl Fumarate inhibits the reaction [nickel sulfate results in increased secretion of IFNG protein] (PMID 15663561)
- Dimethyl Fumarate inhibits the reaction [IKBKB protein results in increased expression of TNF mRNA] (PMID 26683377)
- Dimethyl Fumarate inhibits the reaction [piperlongumine results in increased expression of IL18 protein] (PMID 38242274)
- Dimethyl Fumarate inhibits the reaction [piperlongumine results in increased expression of IL1B protein] (PMID 38242274)
- Dimethyl Fumarate inhibits the reaction [piperlongumine results in increased expression of NLRP3 protein] (PMID 38242274)
- [Dimethyl Fumarate results in increased activity of NQO1 protein] which results in increased susceptibility to Mitomycin (PMID 15655414)
- [Dimethyl Fumarate results in increased activity of NQO1 protein] which results in increased susceptibility to Streptonigrin (PMID 15655414)
- Dimethyl Fumarate inhibits the reaction [piperlongumine results in increased expression of PYCARD protein] (PMID 38242274)
- Dimethyl Fumarate binds to and affects the localization of and results in decreased activity of RELA protein (PMID 26683377)
- Dimethyl Fumarate inhibits the reaction [TNF protein results in increased activity of RELA protein] (PMID 26683377)
- Dimethyl Fumarate inhibits the reaction [1,3-dichloro-2-propanol results in decreased expression of SLC40A1 protein] (PMID 35870111)
- Dimethyl Fumarate inhibits the reaction [1,3-dichloro-2-propanol results in decreased expression of SLC7A11 protein] (PMID 35870111)
- Acetylcysteine inhibits the reaction [Dimethyl Fumarate inhibits the reaction [TNF protein results in increased expression of TNF mRNA]] (PMID 26683377, 26683377)
- Dimethyl Fumarate inhibits the reaction [TNF protein results in increased expression of TNF mRNA] (PMID 26683377, 26683377)

Effects on cell and tissue processes:
- Dimethyl Fumarate promotes the reaction [erastin results in decreased cell growth], in Kidney, Cell Line, Tumor (PMID 29917289)
- [Dimethyl Fumarate results in increased susceptibility to erastin] which results in decreased cell growth, in Kidney, Cell Line (PMID 29917289)
- [Dimethyl Fumarate results in increased susceptibility to erastin] which results in decreased cell growth, in Kidney, Cell Line, Tumor (PMID 29917289)
- Dimethyl Fumarate promotes the reaction [erastin results in increased ferroptosis], in Kidney, Cell Line, Tumor (PMID 29917289)
- [Dimethyl Fumarate results in increased susceptibility to erastin] which results in increased ferroptosis, in Kidney, Cell Line, Tumor (PMID 29917289)
- Dimethyl Fumarate inhibits the reaction [tert-Butylhydroperoxide results in decreased glutathione biosynthetic process], in Bronchi, Epithelial Cells (PMID 28790194)
- Dimethyl Fumarate results in decreased glutathione biosynthetic process, in Kidney, Cell Line, Tumor (PMID 29917289)
- Dimethyl Fumarate results in decreased glutathione biosynthetic process, in Kidney, Cell Line (PMID 29917289)
- Dimethyl Fumarate inhibits the reaction [1,3-dichloro-2-propanol results in increased glutathione metabolic process], in Hep G2 Cells (PMID 35870111)
- Dimethyl Fumarate inhibits the reaction [[1,3-dichloro-2-propanol results in increased glutathione metabolic process] which results in decreased abundance of Glutathione], in Hep G2 Cells (PMID 35870111)
- Dimethyl Fumarate inhibits the reaction [1,3-dichloro-2-propanol results in decreased iron ion homeostasis], in Hep G2 Cells (PMID 35870111)
- Dimethyl Fumarate inhibits the reaction [[1,3-dichloro-2-propanol results in decreased iron ion homeostasis] which results in increased abundance of Iron], in Hep G2 Cells (PMID 35870111)
- Dimethyl Fumarate inhibits the reaction [1,3-dichloro-2-propanol results in increased lipid oxidation], in Hep G2 Cells (PMID 35870111)
- Dimethyl Fumarate inhibits the reaction [[1,3-dichloro-2-propanol results in increased lipid oxidation] which results in increased abundance of Malondialdehyde], in Hep G2 Cells (PMID 35870111)
- Dimethyl Fumarate inhibits the reaction [piperlongumine results in increased negative regulation of cell population proliferation], in Esophagus, Cell Line, Tumor (PMID 38242274)
- Dimethyl Fumarate results in increased negative regulation of double-strand break repair via homologous recombination, in Kidney, Cell Line, Tumor (PMID 30013182)
- [Dimethyl Fumarate results in increased negative regulation of double-strand break repair via homologous recombination] which results in increased susceptibility to olaparib, in Kidney, Cell Line, Tumor (PMID 30013182)
- [Dimethyl Fumarate results in increased negative regulation of double-strand break repair via homologous recombination] which results in increased susceptibility to talazoparib, in Kidney, Cell Line, Tumor (PMID 30013182)
- KDM4A inhibits the reaction [Dimethyl Fumarate results in increased negative regulation of double-strand break repair via homologous recombination], in Kidney, Cell Line, Tumor (PMID 30013182)
- Dimethyl Fumarate inhibits the reaction [1,3-dichloro-2-propanol results in increased negative regulation of mitochondrial membrane potential], in Hep G2 Cells (PMID 35870111)
- Dimethyl Fumarate inhibits the reaction [1,3-dichloro-2-propanol results in increased negative regulation of protein import into nucleus], in Hep G2 Cells (PMID 35870111)
- Dimethyl Fumarate inhibits the reaction [[1,3-dichloro-2-propanol results in increased negative regulation of protein import into nucleus] which affects the localization of and results in decreased activity of NFE2L2 protein], in Hep G2 Cells (PMID 35870111)
- Dimethyl Fumarate inhibits the reaction [IFNG protein results in increased peptide antigen assembly with MHC class II protein complex], in HeLa Cells (PMID 30021835)
- Dimethyl Fumarate inhibits the reaction [IFNG protein results in increased peptide antigen assembly with MHC class II protein complex], in Neuroglia, Cell Line, Tumor (PMID 30021835)
- Dimethyl Fumarate inhibits the reaction [IFNG protein results in increased peptide antigen assembly with MHC class II protein complex], in THP-1 Cells (PMID 30021835)
- Dimethyl Fumarate inhibits the reaction [IFNG protein results in increased peptide antigen assembly with MHC class II protein complex], in Macrophages (PMID 30021835)
- Dimethyl Fumarate inhibits the reaction [IFNG protein results in increased peptide antigen assembly with MHC class II protein complex], in Foam Cells (PMID 30021835)
- [Dimethyl Fumarate binds to RELA protein] which results in increased peptidyl-cysteine modification, in MCF-7 Cells (PMID 26683377)
- Dimethyl Fumarate results in increased peptidyl-cysteine modification, in HEK293 Cells (PMID 29917289)
- [Dimethyl Fumarate results in increased peptidyl-cysteine modification] which results in increased metabolism of GPX4 protein, in HEK293 Cells (PMID 29917289)
- [Dimethyl Fumarate results in increased protein succinylation] which results in increased peptidyl-cysteine modification, in HEK293 Cells (PMID 29917289)
- [[Dimethyl Fumarate results in increased protein succinylation] which results in increased peptidyl-cysteine modification] which results in increased metabolism of GPX4 protein, in HEK293 Cells (PMID 29917289)
- Dimethyl Fumarate results in decreased positive regulation of cell population proliferation, in Mammary Glands, Human, Cell Line, Tumor (PMID 26683377)
- Dimethyl Fumarate results in decreased positive regulation of cell population proliferation, in Mammary Glands, Human, Neoplastic Stem Cells (PMID 26683377)
- Dimethyl Fumarate inhibits the reaction [TNF protein results in increased positive regulation of NF-kappaB transcription factor activity], in MCF-7 Cells (PMID 26683377)
- Dimethyl Fumarate inhibits the reaction [TNF protein results in increased positive regulation of NIK/NF-kappaB signaling], in MCF-7 Cells (PMID 26683377)
- Dimethyl Fumarate inhibits the reaction [[TNF protein results in increased positive regulation of NIK/NF-kappaB signaling] which affects the localization of NFKB1 protein], in MCF-7 Cells (PMID 26683377)
- Dimethyl Fumarate inhibits the reaction [[TNF protein results in increased positive regulation of NIK/NF-kappaB signaling] which affects the localization of RELA protein], in MCF-7 Cells (PMID 26683377)
- Dimethyl Fumarate inhibits the reaction [piperlongumine results in increased positive regulation of pyroptosis], in Esophagus, Cell Line, Tumor (PMID 38242274)
- Dimethyl Fumarate inhibits the reaction [1,3-dichloro-2-propanol results in increased positive regulation of reactive oxygen species biosynthetic process], in Hep G2 Cells (PMID 35870111)
- Dimethyl Fumarate results in increased post-translational protein modification, in HEK293 Cells (PMID 29917289)
- [Dimethyl Fumarate results in increased post-translational protein modification] which results in increased metabolism of GPX4 protein, in HEK293 Cells (PMID 29917289)
- Dimethyl Fumarate results in increased protein succinylation, in HEK293 Cells (PMID 29917289)
- [Dimethyl Fumarate results in increased protein succinylation] which results in increased metabolism of GPX4 protein, in HEK293 Cells (PMID 29917289)
- Dimethyl Fumarate inhibits the reaction [[piperlongumine affects reactive oxygen species metabolic process] which results in increased abundance of Reactive Oxygen Species], in Esophagus, Cell Line, Tumor (PMID 38242274)
- [Dimethyl Fumarate results in decreased expression of IL6R protein] which affects regulation of T cell activation, in T-Lymphocytes, Regulatory (PMID 28134847)
- Dimethyl Fumarate inhibits the reaction [piperlongumine results in decreased wound healing, spreading of cells], in Esophagus, Cell Line, Tumor (PMID 38242274)
